Reaction: (L-Seryl)adenylate + Peptidyl-carrier protein <=> AMP + L-Seryl-[peptidyl-carrier protein]
KEGG reaction R12780

Equation:
(L-Seryl)adenylate + Peptidyl-carrier protein <=> AMP + L-Seryl-[peptidyl-carrier protein]

Compounds:
- AMP (C00020, C10H14N5O7P)
- (L-Seryl)adenylate (C05820, C13H19N6O9P)
- Peptidyl-carrier protein (C21097, HSR)
- L-Seryl-[peptidyl-carrier protein] (C22390, C3H6NO2SR)

Enzymes:
- L-serine---[L-seryl-carrier protein] ligase (EC 6.2.1.72)

Comment:
- the second step of two-step reaction (see R12781, R12779+R12780)

Cross-references:
- RHEA: 61711
